P-type Zn2+ transporter
EC 7.2.2.12
Class: Translocases > Catalysing the translocation of inorganic cations > Linked to the hydrolysis of a nucleoside triphosphate
Systematic name: ATP phosphohydrolase (P-type, Zn2+-exporting)
Also called: Zn(II)-translocating P-type ATPase; Zn2+-exporting ATPase; P1B-type ATPase; HMA4 (gene name); zntA (gene name)

[Reaction]
- ATP + H2O + Zn2+[side 1] = ADP + phosphate + Zn2+[side 2]

[Substrates]
- ATP; H2O; Zn2+[side 1]

[Products]
- ADP; phosphate; Zn2+[side 2]

[Comment]
- A P-type ATPase that undergoes covalent phosphorylation during the transport cycle. The enzyme, present in prokaryotes and photosynthetic eukaryotes, exports Zn2+ and the related cations Cd2+ and Pb2+.

[Orthologs]
- Zn2+/Cd2+-exporting ATPase (zntA, K01534): Arabidopsis HMA4, HMA2, HMA3, HMA1; E. coli zntA

[History]
- EC 7.2.2.12 created 2000 as EC 3.6.3.5, modified 2001, modified 2006, transferred 2018 to EC 7.2.2.12

[References]
- Beard SJ et al. Zinc(II) tolerance in Escherichia coli K-12: evidence that the zntA gene (o732) encodes a cation transport ATPase. Mol Microbiol 25:883-91 (1997) PMID:9364914
- Rensing C et al. The zntA gene of Escherichia coli encodes a Zn(II)-translocating P-type ATPase. Proc Natl Acad Sci U S A 94:14326-31 (1997) PMID:9405611
- Rensing C et al. Pb(II)-translocating P-type ATPases. J Biol Chem 273:32614-7 (1998) PMID:9830000
- Mills RF et al. The plant P1B-type ATPase AtHMA4 transports Zn and Cd and plays a role in detoxification of transition metals supplied at elevated levels. FEBS Lett 579:783-91 (2005) PMID:15670847
- Eren E and Arguello JM. Arabidopsis HMA2, a divalent heavy metal-transporting P(IB)-type ATPase, is involved in cytoplasmic Zn2+ homeostasis. Plant Physiol 136:3712-23 (2004) PMID:15475410
